Ligases; Forming carbon-oxygen bonds; Cyclo-ligases
Rhea reaction RHEA:88275

Enzyme classification: EC 6.1.3.2, Ligases; Forming carbon-oxygen bonds; Cyclo-ligases
Equation: an N-(fatty acyl)-L-tryptophan + ATP = 2-alkyl-4-[(1H-indol-3-yl)methyl]-4,5-dihydro-1,3-oxazol-5-one + AMP + diphosphate
Left side:
- an N-(fatty acyl)-L-tryptophan [N-(fatty acyl)-L-tryptophan(1−)]: CHEBI:149738; formula C12H10N2O3R, charge -1; SMILES *C(=O)N[C@@H](Cc1c[nH]c2ccccc12)C(=O)[O-]
- ATP [ATP(4−)]: CHEBI:30616; formula C10H12N5O13P3, charge -4; SMILES Nc1ncnc2c1ncn2[C@@H]1O[C@H](COP(=O)([O-])OP(=O)([O-])OP(=O)([O-])[O-])[C@@H](O)[C@H]1O
Right side:
- 2-alkyl-4-[(1H-indol-3-yl)methyl]-4,5-dihydro-1,3-oxazol-5-one [2-alkyl‐4-[(1H‐indol-3-yl)methyl]‐4,5-dihydro-1,3-oxazol‐5-one]: CHEBI:747699; formula C12H9N2O2R, charge 0
- AMP [adenosine 5'-monophosphate(2−)]: CHEBI:456215; formula C10H12N5O7P, charge -2; SMILES Nc1ncnc2c1ncn2[C@@H]1O[C@H](COP(=O)([O-])[O-])[C@@H](O)[C@H]1O
- diphosphate [diphosphate(3−)]: CHEBI:33019; formula HO7P2, charge -3; SMILES O=P([O-])([O-])OP(=O)([O-])O
Status: approved, chemically balanced.
General form of 5 reaction(s):
- N-(propanoyl)-L-tryptophan + ATP = 2-alkyl-4-[(1H-indol-3-yl)methyl]-4,5-dihydro-1,3-oxazol-5-one + AMP + diphosphate (RHEA:88519)
- N-(butanoyl)-L-tryptophan(1-) + ATP = 2-propyl-4-[(1H-indol-3-yl)methyl]-4,5-dihydro-1,3-oxazol-5-one + AMP + diphosphate (RHEA:88523)
- N-(pentanoyl)-L-tryptophan + ATP = 2-butyl-4-[(1H-indol-3-yl)methyl]-4,5-dihydro-1,3-oxazol-5-one + AMP + diphosphate (RHEA:88527)
- N-(hexanoyl)-L-tryptophan + ATP = 2-pentyl-4-[(1H-indol-3-yl)methyl]-4,5-dihydro-1,3-oxazol-5-one + AMP + diphosphate (RHEA:88531)
- N-(octanoyl)-L-tryptophan + ATP = 2-heptyl-4-[(1H-indol-3-yl)methyl]-4,5-dihydro-1,3-oxazol-5-one + AMP + diphosphate (RHEA:88535)

Literature: PMID:41429352
